peptide chain release factor 1
KEGG ortholog K02835
Symbol: prfA, MTRF1, MRF1

Functional classification:
KEGG Orthology (KO) > Brite Hierarchies > Protein families: genetic information processing > Translation factors
Translation factors > Eukaryotic type > Release factors
Translation factors > Prokaryotic type > Release factors

Genes in model organisms:
Homo sapiens (human): MTRF1L, MTRF1
Mus musculus (house mouse): Mtrf1l, Mtrf1
Drosophila melanogaster (fruit fly): mRF1
Caenorhabditis elegans (nematode): mtrf-1L
Saccharomyces cerevisiae (budding yeast): MRF1
Arabidopsis thaliana (thale cress): AT2G47020, APG3
Escherichia coli K-12 MG1655: prfA
Bacillus subtilis subsp. subtilis 168: prfA
Rattus norvegicus (rat): Mtrf1l, Mtrf1
Danio rerio (zebrafish): mtrf1l, mtrf1
Schizosaccharomyces pombe (fission yeast): mrf1
Oryza sativa japonica (Japanese rice): 4338281, 4351050
Mycobacterium tuberculosis H37Rv: prfA
Pseudomonas aeruginosa PAO1: prfA
Synechocystis sp. PCC 6803: prfA

Cross-references:
COG: COG0216
GO: 0003747
